gor (ZFIN:ZDB-GENE-070117-2094)
Organism: Danio rerio
Type: Gene Ontology causal activity model

Annotated activities:
- ZDB-GENE-070117-2094 acts causally upstream of or within central nervous system maturation [PMID 9007242]